ESF2 (SGD:S000005337)
GO-CAM causal activity model. Organism: Saccharomyces cerevisiae S288C.

Annotated activities:
- ESF2 has ATPase activator activity [PMID 16772403]
- ESF2 has RNA binding [PMID 16772403]
- ESF2 acts in endonucleolytic cleavage in 5'-ETS of tricistronic rRNA transcript (SSU-rRNA, 5.8S rRNA, LSU-rRNA) [PMID 15964808]
- ESF2 acts in endonucleolytic cleavage to generate mature 5'-end of SSU-rRNA from (SSU-rRNA, 5.8S rRNA, LSU-rRNA) [PMID 15964808]
- ESF2 acts in small-subunit processome assembly [PMID 15964808]
- ESF2 acts in endonucleolytic cleavage in ITS1 to separate SSU-rRNA from 5.8S rRNA and LSU-rRNA from tricistronic rRNA transcript (SSU-rRNA, 5.8S rRNA, LSU-rRNA) [PMID 15964808]
Other statements:
- ESF2 (located in cytoplasm) [PMID 14562095]
- ESF2 (located in nucleolus) [PMID 15964808]